Relations of Homo sapiens STARD7 in Comparative Toxicogenomics Database, through Pathway Commons
This database curates links between chemicals and genes. Its gene-to-gene pairs are inferred by rule, often only because both genes are linked to the same chemical, so the cited papers may not show a direct effect.

STARD7 has its expression controlled by HSPA1A [PMID 19679347]; INS [PMID 28628672].
STARD7 is affected by 17beta-estradiol [PMID 22574217]; 3-isobutyl-1-methyl-7H-xanthine [PMID 28628672]; 5-fluorouracil [PMID 16584549]; Arsenic [PMID 25304211]; N(alpha)-methyl-L-tryptophan [PMID 31054353]; bisphenol F [PMID 28628672]; cadmium dichloride [PMID 26472689]; cobalt dichloride [PMID 19320972, 19376846]; dexamethasone [PMID 28628672]; disodium selenite [PMID 18175754]; ethanol [PMID 20621659]; indometacin [PMID 28628672]; ivermectin [PMID 32959892]; leflunomide [PMID 28988120]; sodium arsenite [PMID 34032870]; sunitinib [PMID 31533062]; valproic acid [PMID 23179753].